Relations of Homo sapiens TBC1D10C in Comparative Toxicogenomics Database, through Pathway Commons

TBC1D10C is affected by S-(1,2-dichlorovinyl)-L-cysteine [PMID 35811015]; aflatoxin B1 [PMID 22100608]; all-trans-retinoic acid [PMID 33167477]; benzo[a]pyrene [PMID 32234424]; dicrotophos [PMID 28302478]; lipopolysaccharide [PMID 35811015]; nickel atom [PMID 25583101]; ozone [PMID 35430440]; perfluorohexanesulfonic acid [PMID 25812627]; perfluorononanoic acid [PMID 25812627]; perfluorooctane-1-sulfonic acid [PMID 25812627]; perfluorooctanoic acid [PMID 25812627].